RHEA:71391: 16alpha-hydroxydehydroepiandrosterone 3-sulfate(out) + 2 Na(+)(out) = 16alpha-hydroxydehydroepiandrosterone 3-sulfate(in) + 2 Na(+)(in)

Left side:
- 16alpha-hydroxydehydroepiandrosterone 3-sulfate [16α-hydroxydehydroepiandrosterone 3-sulfate(1−)] (outside): CHEBI:87538; formula C19H27O6S, charge -1; SMILES C[C@]12CC[C@H](OS(=O)(=O)[O-])CC1=CC[C@@H]1[C@@H]2CC[C@]2(C)C(=O)[C@H](O)C[C@@H]12
- 2 x Na(+) [sodium(1+)] (outside): CHEBI:29101; formula Na, charge 1; SMILES [Na+]
Right side:
- 16alpha-hydroxydehydroepiandrosterone 3-sulfate [16α-hydroxydehydroepiandrosterone 3-sulfate(1−)] (inside): CHEBI:87538; formula C19H27O6S, charge -1; SMILES C[C@]12CC[C@H](OS(=O)(=O)[O-])CC1=CC[C@@H]1[C@@H]2CC[C@]2(C)C(=O)[C@H](O)C[C@@H]12
- 2 x Na(+) [sodium(1+)] (inside): CHEBI:29101; formula Na, charge 1; SMILES [Na+]
Reaction SMILES (left to right): [H][C@@]12CC=C3C[C@@H](OS(=O)(=O)[O-])CC[C@]3(C)[C@@]1([H])CC[C@]1(C)C(=O)[C@H](O)C[C@@]21[H].[Na+].[Na+]>>[H][C@@]12CC=C3C[C@@H](OS(=O)(=O)[O-])CC[C@]3(C)[C@@]1([H])CC[C@]1(C)C(=O)[C@H](O)C[C@@]21[H].[Na+].[Na+]
Status: approved, transport across a membrane, chemically balanced.

Enzymes curated in Swiss-Prot (4 proteins, 4 organisms):
- Homo sapiens (Human): SLC10A6, Sodium-dependent organic anion transporter (Q3KNW5; experimental; PMID:24717977)
- Bos taurus (Bovine): SLC10A6, Sodium-dependent organic anion transporter (A6QP84; by similarity)
- Mus musculus (Mouse): Slc10a6, Sodium-dependent organic anion transporter (Q9CXB2; by similarity)
- Rattus norvegicus (Rat): Slc10a6, Sodium-dependent organic anion transporter (Q70EX6; by similarity)

Literature: PMID:24717977
